RHEA:84123: an N(4)-{alpha-D-Man-(1->3)-[alpha-D-Man-(1->6)]-beta-D-Man-(1->4)-beta-D-GlcNAc-(1->4)-beta-D-GlcNAc}-L-asparaginyl-[protein] + UDP-N-acetyl-alpha-D-glucosamine = an N(4)-{beta-D-GlcNAc-(1->2)-alpha-D-Man-(1->3)-[alpha-D-Man-(1->6)]-beta-D-Man-(1->4)-beta-D-GlcNAc-(1->4)-beta-D-GlcNAc}-L-asparaginyl-[protein] + UDP + H(+)

Participants:
- an N(4)-{alpha-D-Man-(1->3)-[alpha-D-Man-(1->6)]-beta-D-Man-(1->4)-beta-D-GlcNAc-(1->4)-beta-D-GlcNAc}-L-asparaginyl-[protein]: GENERIC:20307; reactive part an N(4)-{alpha-D-Man-(1->3)-[alpha-D-Man-(1->6)]-beta-D-Man-(1->4)-beta-D-GlcNAc-(1->4)-beta-D-GlcNAc}-L-Asn residue (CHEBI:144321)
- UDP-N-acetyl-alpha-D-glucosamine [UDP-N-acetyl-α-D-glucosamine(2−)]: CHEBI:57705; formula C17H25N3O17P2, charge -2; SMILES CC(=O)N[C@H]1[C@@H](OP(=O)([O-])OP(=O)([O-])OC[C@H]2O[C@@H](n3ccc(=O)[nH]c3=O)[C@H](O)[C@@H]2O)O[C@H](CO)[C@@H](O)[C@@H]1O
- an N(4)-{beta-D-GlcNAc-(1->2)-alpha-D-Man-(1->3)-[alpha-D-Man-(1->6)]-beta-D-Man-(1->4)-beta-D-GlcNAc-(1->4)-beta-D-GlcNAc}-L-asparaginyl-[protein]: GENERIC:14369; reactive part an N(4)-{beta-D-GlcNAc-(1->2)-alpha-D-Man-(1->3)-[alpha-D-Man-(1->6)]-beta-D-Man-(1->4)-beta-D-GlcNAc-(1->4)-beta-D-GlcNAc}-L-Asn residue (CHEBI:60615)
- UDP [UDP(3−)]: CHEBI:58223; formula C9H11N2O12P2, charge -3; SMILES O=c1ccn([C@@H]2O[C@H](COP(=O)([O-])OP(=O)([O-])[O-])[C@@H](O)[C@H]2O)c(=O)[nH]1
- H(+) [hydron]: CHEBI:15378; formula H, charge 1; SMILES [H+]
Reaction SMILES (left to right): *N[C@@H](CC(=O)NC1O[C@H](CO)[C@@H](O[C@@H]2O[C@H](CO)[C@@H](O[C@@H]3O[C@H](CO[C@H]4O[C@H](CO)[C@@H](O)[C@H](O)[C@@H]4O)[C@@H](O)[C@H](O[C@H]4O[C@H](CO)[C@@H](O)[C@H](O)[C@@H]4O)[C@@H]3O)[C@H](O)[C@H]2NC(C)=O)[C@H](O)[C@H]1NC(C)=O)C(*)=O.CC(=O)N[C@H]1[C@@H](OP(=O)([O-])OP(=O)([O-])OC[C@H]2O[C@@H](N3C=CC(=O)NC3=O)[C@H](O)[C@@H]2O)O[C@H](CO)[C@@H](O)[C@@H]1O>>*N[C@@H](CC(=O)N[C@@H]1O[C@H](CO)[C@@H](O[C@@H]2O[C@H](CO)[C@@H](O[C@@H]3O[C@H](CO[C@H]4O[C@H](CO)[C@@H](O)[C@H](O)[C@@H]4O)[C@@H](O)[C@H](O[C@H]4O[C@H](CO)[C@@H](O)[C@H](O)[C@@H]4O[C@@H]4O[C@H](CO)[C@@H](O)[C@H](O)[C@H]4NC(C)=O)[C@@H]3O)[C@H](O)[C@H]2NC(C)=O)[C@H](O)[C@H]1NC(C)=O)C(*)=O.O=C1C=CN([C@@H]2O[C@H](COP(=O)([O-])OP(=O)([O-])[O-])[C@@H](O)[C@H]2O)C(=O)N1.[H+]
Status: approved, chemically balanced.

Enzymes curated in Swiss-Prot (4 proteins, 4 organisms):
- Homo sapiens (Human): MGAT1, Alpha-1,3-mannosyl-glycoprotein 2-beta-N-acetylglucosaminyltransferase (P26572; physiological direction left-to-right; experimental; PMID:36280670)
- Mus musculus (Mouse): Mgat1, Alpha-1,3-mannosyl-glycoprotein 2-beta-N-acetylglucosaminyltransferase (P27808; physiological direction left-to-right; by similarity)
- Oryctolagus cuniculus (Rabbit): MGAT1, Alpha-1,3-mannosyl-glycoprotein 2-beta-N-acetylglucosaminyltransferase (P27115; physiological direction left-to-right; by similarity)
- Rattus norvegicus (Rat): Mgat1, Alpha-1,3-mannosyl-glycoprotein 2-beta-N-acetylglucosaminyltransferase (Q09325; physiological direction left-to-right; by similarity)

Literature: PMID:36280670
